Reaction: alpha,beta-didehydrotryptophan (MNXM1370952) + H2O2 (MNXM732620) = O2 (MNXM735438) + L-tryptophan (MNXM741553)
Mass and charge balanced.
Compounds:
- alpha,beta-didehydrotryptophan (MNXM1370952; chebi:78216), C11H10N2O2, charge 0, SMILES [NH3+]/C(=C\C1=CNC2=C1C=CC=C2)C(=O)[O-]
- H2O2 (MNXM732620; chebi:16240), H2O2, charge 0, SMILES [H]OO[H]
- O2 (MNXM735438; chebi:15379), O2, charge 0, SMILES O=O
- L-tryptophan (MNXM741553; chebi:57912), C11H12N2O2, charge 0, SMILES [NH3+][C@@H](CC1=CNC2=C1C=CC=C2)C(=O)[O-]

The same reaction in each source database:
- KEGG: L-Tryptophan + Oxygen <=> alpha,beta-Didehydrotryptophan + Hydrogen peroxide
- Rhea: L-tryptophan + O2 = alpha,beta-didehydrotryptophan + H2O2
- SABIO-RK: L-Tryptophan + O2 = H2O2 + alpha,beta-Didehydrotryptophan
- ModelSEED: O2 + L-Tryptophan = H2O2 + alpha,beta-Didehydrotryptophan

Names: L-tryptophan:oxygen alpha,beta-oxidoreductase; L-Tryptophan:oxygen alpha,beta-oxidoreductase; L-tryptophan 2',3'-oxidase; L-tryptophan alpha,beta-dehydrogenase; R05317; tryptophan alpha,beta-oxidase
EC numbers: 1.3.3.10 (tryptophan alpha,beta-oxidase)
Source identifiers: KEGG R05317, Rhea 19901, SABIO-RK 4925, ModelSEED rxn03627
MetaNetX MNXR197941
